MNXR170120: reaction in the MetaNetX namespace

Reaction: sn-glycerol 3-phosphocholine + H(+) + prostaglandin E2 = 2-(prostaglandin E2)-sn-glycero-3-phosphocholine + H2O
Mass and charge balanced.
Compounds:
- sn-glycerol 3-phosphocholine (MNXM1369256; chebi:16870), C8H20NO6P, charge 0, SMILES C[N+](C)(C)CCOP(=O)([O-])OC[C@H](O)CO
- H(+) (MNXM1; mnx:PROTON), H, charge 1, SMILES [H+]
- prostaglandin E2 (MNXM661; chebi:606564), C20H31O5, charge -1, SMILES CCCCC[C@H](O)/C=C/[C@H]1[C@H](O)CC(=O)[C@@H]1C/C=C\CCCC(=O)[O-]
- 2-(prostaglandin E2)-sn-glycero-3-phosphocholine (MNXM745324; chebi:137585), C28H50NO10P, charge 0, SMILES CCCCC[C@H](O)/C=C/[C@H]1[C@H](O)CC(=O)[C@@H]1C/C=C\CCCC(=O)O[C@H](CO)COP(=O)([O-])OCC[N+](C)(C)C
- H2O (WATER; mnx:WATER), H2O, charge 0, SMILES [H]O[H]

The same reaction in each source database:
- Rhea 53692: 2-(prostaglandin E2)-sn-glycero-3-phosphocholine + H2O = prostaglandin E2 + sn-glycerol 3-phosphocholine + H(+)
